Occurrence, Cytoplasmic vacuolization (kupffer cell) leads to Induction, Microvesicular fat
Key event relationship 857, AOP-Wiki
Upstream event: Occurrence, Cytoplasmic vacuolization (kupffer cell)
Downstream event: Induction, Microvesicular fat

Part of:
- Phospholipase A2 (LPLA2) inhibitors leading to hepatotoxicity (AOP 130)